MNXR119890: phosphatidylcholine 12-monooxygenase

Reaction: a [glycerolipid]-ricinoleate (MNXM147409) + 2 an oxidized b-type cytochrome (MNXM726594) + H2O (WATER) = a (9Z)-octadecenoyl-containing glycerolipid (MNXM65474) + 2 a reduced b-type cytochrome (MNXM726611) + O2 (MNXM735438)
Not balanced or not checked.
EC numbers: 1.14.18.4 (phosphatidylcholine 12-monooxygenase)

The same reaction in each source database:
- MetaCyc RXN-16148: a [glycerolipid]-oleate + dioxygen + 2 a ferrocytochrome b5 + 2 H+ => a [glycerolipid]-ricinoleate + H2O + 2 a ferricytochrome b5
